Curated chemical-gene interactions, Comparative Toxicogenomics Database
Organism: Rattus norvegicus

Effects on cell and tissue processes:
- the compound results in increased positive regulation of neuron projection development, in PC12 Cells, Neurites (PMID 16562854)

Compound: (+)-N-deoxymilitarinone A (MeSH C509966)
